MNXR197925: CMP-N-acetylneuraminate:alpha-N-acetylneuraminyl-2,3-beta-D-galactoside alpha-2,8-N-acetylneuraminyltransferase

Reaction: CMP + a ganglioside GD3 (d18:1(4E)) = CMP-N-acetyl-beta-neuraminate + GM3
Not balanced or not checked.
EC numbers: 2.4.3.8 (alpha-N-acetylneuraminate alpha-2,8-sialyltransferase)

The same reaction in each source database:
- KEGG R04583 (CMP-N-acetylneuraminate:alpha-N-acetylneuraminyl-2,3-beta-D-galactoside alpha-2,8-N-acetylneuraminyltransferase): CMP-N-acetylneuraminate + GM3 <=> CMP + GD3
